Enzyme: UDP-2,3-diacylglucosamine diphosphatase
EC 3.6.1.54
Class: Hydrolases > Acting on acid anhydrides > In phosphorus-containing anhydrides
Systematic name: UDP-2-N,3-O-bis[(3R)-3-hydroxyacyl]-alpha-D-glucosamine 2-N,3-O-bis[(3R)-3-hydroxyacyl]-alpha-D-glucosamine-1-phosphate phosphohydrolase
Also called: lpxH (gene name); UDP-2,3-diacylglucosamine hydrolase; UDP-2,3-diacylglucosamine pyrophosphatase; ybbF (gene name); UDP-2,3-bis[(3R)-3-hydroxymyristoyl]-alpha-D-glucosamine 2,3-bis[(3R)-3-hydroxymyristoyl]-beta-D-glucosaminyl 1-phosphate phosphohydrolase (incorrect); UDP-2-N,3-O-bis[(3R)-3-hydroxytetradecanoyl]-alpha-D-glucosamine 2-N,3-O-bis[(3R)-3-hydroxytetradecanoyl]-alpha-D-glucosaminyl 1-phosphate phosphohydrolase

Reaction:
- a UDP-2-N,3-O-bis[(3R)-3-hydroxyacyl]-alpha-D-glucosamine + H2O = a lipid X + UMP

Reactions in KEGG:
- UDP-2,3-bis(3-hydroxytetradecanoyl)glucosamine + H2O <=> UMP + Lipid X (R04549)

Substrates:
- UDP-2-N,3-O-bis[(3R)-3-hydroxyacyl]-alpha-D-glucosamine; H2O

Products:
- lipid X; UMP

Pathways:
- Lipopolysaccharide biosynthesis (map00540)
- Metabolic pathways (map01100)

Comment:
- The enzyme catalyses a step in the biosynthesis of lipid A.

Orthologs:
- UDP-2,3-diacylglucosamine hydrolase (lpxH, K03269): E. coli lpxH
- UDP-2,3-diacylglucosamine hydrolase (lpxI, K09949)

History:
- EC 3.6.1.54 created 2010, modified 2021

References:
- Babinski KJ et al. The Escherichia coli gene encoding the UDP-2,3-diacylglucosamine pyrophosphatase of lipid A biosynthesis. J Biol Chem 277:25937-46 (2002) PMID:12000770
- Babinski KJ et al. Accumulation of the lipid A precursor UDP-2,3-diacylglucosamine in an Escherichia coli mutant lacking the lpxH gene. J Biol Chem 277:25947-56 (2002) PMID:12000771
- Okada C et al. Crystal structures of the UDP-diacylglucosamine pyrophosphohydrase LpxH from Pseudomonas aeruginosa. Sci Rep 6:32822 (2016) PMID:27609419
- Cho J et al. Structure of the essential Haemophilus influenzae UDP-diacylglucosamine pyrophosphohydrolase LpxH in lipid A biosynthesis. Nat Microbiol 1:16154 (2016) PMID:27780190
- Arenas J et al. Substrate specificity of the pyrophosphohydrolase LpxH determines the asymmetry of Bordetella pertussis lipid A. J Biol Chem 294:7982-7989 (2019) PMID:30926608
